Methanofuran biosynthesis in Methanosphaerula palustris (strain ATCC BAA-1556 / DSM 19958 / E1-9c)

Class: Cofactor biosynthesis

Member: Probable L-tyrosine/L-aspartate decarboxylase, gene mfnA (Mpal_2080), UniProt B8GDM7, EC 4.1.1.11, 4.1.1.25
  L-tyrosine + H(+) = tyramine + CO2 [RHEA:14345]
  L-aspartate + H(+) = beta-alanine + CO2 [RHEA:19497]
  Cofactors: pyridoxal 5'-phosphate
  Function: Catalyzes the decarboxylation of L-tyrosine to produce tyramine for methanofuran biosynthesis. Can also catalyze the decarboxylation of L-aspartate to produce beta-alanine for coenzyme A (CoA) biosynthesis.
  Evidence for the pathway: by sequence model
